# Plexin
Organism: Homo sapiens
Source: UniProt family, family

Members (11):
PLXDC1, PLXDC2, PLXNA1, PLXNA2, PLXNA3, PLXNA4, PLXNB1, PLXNB2, PLXNB3, PLXNC1, PLXND1